Tetrahydrofolate interconversion in Streptococcus equi subsp. zooepidemicus (strain H70)

Class: One-carbon metabolism

Member: Formate--tetrahydrofolate ligase, gene fhs (SZO_10160), UniProt C0MFU5, EC 6.3.4.3
  (6S)-5,6,7,8-tetrahydrofolate + formate + ATP = (6R)-10-formyltetrahydrofolate + ADP + phosphate [RHEA:20221]
  Evidence for the pathway: by sequence model
Member: Bifunctional protein FolD, gene folD (SZO_13810), UniProt C0MD36, EC 1.5.1.5, 3.5.4.9
  (6R)-5,10-methylene-5,6,7,8-tetrahydrofolate + NADP(+) = (6R)-5,10-methenyltetrahydrofolate + NADPH [RHEA:22812]
  (6R)-5,10-methenyltetrahydrofolate + H2O = (6R)-10-formyltetrahydrofolate + H(+) [RHEA:23700]
  Function: Catalyzes the oxidation of 5,10-methylenetetrahydrofolate to 5,10-methenyltetrahydrofolate and then the hydrolysis of 5,10-methenyltetrahydrofolate to 10-formyltetrahydrofolate.
  Evidence for the pathway: by sequence model
Member: Serine hydroxymethyltransferase, gene glyA (SZO_09380), UniProt C0MF11, EC 2.1.2.1
  (6R)-5,10-methylene-5,6,7,8-tetrahydrofolate + glycine + H2O = (6S)-5,6,7,8-tetrahydrofolate + L-serine [RHEA:15481]
  Cofactors: pyridoxal 5'-phosphate
  Location: Cytoplasm
  Function: Catalyzes the reversible interconversion of serine and glycine with tetrahydrofolate (THF) serving as the one-carbon carrier. This reaction serves as the major source of one-carbon groups required for the biosynthesis of purines, thymidylate, methionine, and other important biomolecules. Also exhibits THF-independent aldolase activity toward beta-hydroxyamino acids, producing glycine and aldehydes, via a retro-aldol mechanism.
  Evidence for the pathway: by sequence model
